Reaction: 2',5'-Dideoxyadenosine + phosphate = 2,5-Dideoxy-D-ribose 1-phosphate + adenine
Not balanced or not checked.
Compounds:
- 2',5'-Dideoxyadenosine (MNXM165569; sabiorkM:28249), C10H13N5O2, charge 0, SMILES C[C@H]1O[C@@H](N2C=NC3=C(N)N=CN=C32)CC1O
- phosphate (MNXM9; chebi:43474), HO4P, charge -2, SMILES [H]OP(=O)([O-])[O-]
- 2,5-Dideoxy-D-ribose 1-phosphate (MNXM165640; sabiorkM:28248)
- adenine (MNXM168; chebi:16708), C5H5N5, charge 0, SMILES NC1=C2N=CNC2=NC=N1

The same reaction in each source database:
- SABIO-RK: Phosphate + 2',5'-Dideoxyadenosine = Adenine + 2,5-Dideoxy-D-ribose 1-phosphate

Names: S-methyl-5'-thioadenosine phosphorylase
EC numbers: 2.4.2.28 (S-methyl-5'-thioadenosine phosphorylase)
Source identifiers: SABIO-RK 12999
MetaNetX MNXR131667
